# The Cation Diffusion Facilitator (CDF) Family (TC 2.A.4) (part 1 of 2)

Transporter Classification Database family. Class 2: Electrochemical Potential-driven Transporters; subclass 2.A: Porters (uniporters, symporters, antiporters). Superfamily: Cation Diffusion Facilitator (CDF) Superfamily. 63 transport systems.

2.A.4.1.1  Cd2+, Zn2+, Co2+ efflux permease (also binds Cu2+ and Ni2+) (Anton et al., 2004)Bacteria CzcD of Ralstonia metallidurans (previously Alcaligenes eutrophus)
  Substrates: cadmium(2+), cobalt(2+), copper(2+), nickel(2+), zinc(2+)
  Protein: czcD (P13512) - Metal cation efflux system protein CzcD - Cupriavidus metallidurans (strain ATCC 43123 / DSM 2839 / NBRC 102507 / CH34) (Ralstonia metallidurans) - 5 TMS - Cell inner membrane / Multi-pass membrane protein
  Structures: 6VD9
  PMIDs: 2678100, 9044283
  Pfam: PF01545

2.A.4.1.2  Zn2+, Co2+ efflux permease Bacteria ZntA of Staphylococcus aureus
  Substrates: cobalt(2+), zinc(2+)
  Protein: O85143 - ZntA aka RZCB - Staphylococcus aureus - 5 TMS - Periplasm
  PMIDs: 9696746
  Pfam: PF01545

2.A.4.1.3  Cd2+ or Zn2+:H+ + K+ antiporter, CzcDBacteriaCzcD of Bacillus subtilis
  Substrates: cadmium(2+), zinc(2+), potassium(1+), hydron
  Protein: czcD (O07084) - Cadmium, cobalt and zinc/H(+)-K(+) antiporter - Bacillus subtilis (strain 168) - 5 TMS - Cell membrane / Multi-pass membrane protein
  PMIDs: 9308178, 9384377, 9099864, 10735849, 12100555, 15948947
  Pfam: PF01545

2.A.4.1.4  Zn2+ (Km=105 μM), Cd2+ (Km=90 μM):proton (Km=20 nM) antiport metal ion efflux permease, ZitB (Chao and Fu, 2004a); Zn2+ (Km=1.4 μM; Anton et al., 2004). It also takes up Ni2+ and Cu2+ (Rahman et al., 2008).
  Example: ZitB of E. coli (P75757) [Bacteria]
  Substrates: cadmium(2+), zinc(2+), hydron
  Protein: zitB (P75757) - Zinc transporter ZitB - Escherichia coli (strain K12) - 5 TMS - Cell inner membrane / Multi-pass membrane protein
  PMIDs: 8905232, 9278503, 16738553, 11443104, 15919996
  Pfam: PF01545

2.A.4.1.5  The major Zn2+ resistance determinant, ZitA (Grover and Sharma, 2006)
  Example: ZitA of Mycobacterium smegmatis (A0QQH3) [Bacteria]
  Substrates: zinc(2+)
  Protein: A0QQH3 - Cobalt-zinc-cadmium resistance protein aka ZitA - Mycobacterium smegmatis - 6 TMS - Cell outer membrane
  Pfam: PF01545

2.A.4.1.6  Mitochondrial metal transporter 2FungiMMT2 of Saccharomyces cerevisiae
  Substrates: metal cation
  Protein: MMT2 (Q08970) - Mitochondrial metal transporter 2 - Saccharomyces cerevisiae (strain ATCC 204508 / S288c) (Baker's yeast) - 6 TMS - Mitochondrion membrane / Multi-pass membrane protein
  PMIDs: 9169875, 9353309, 14576278
  Pfam: PF01545

2.A.4.1.7  Dimeric Zn2+ efflux carrier of 299 aas and 5 TMSs, CzcD (Martin and Giedroc 2016).
  Example: CzcD of Streptococcus pneumoniae
  Substrates: zinc(2+)
  Protein: Q8DNK3 - Cation diffusion facilitator transporter-heavy metal transport - Streptococcus pneumoniae (strain ATCC BAA-255 / R6) - 5 TMS

2.A.4.2.1  Mitochondrial Co2+/Zn2+ uptake (into mitochondria) permease. A single mutation (N45I) increases the specificity for Fe2+ and decreases it for Co2+ (Lin et al., 2008).
  Example: Cotl of Saccharomyces cerevisiae [Yeast]
  Substrates: cobalt(2+), iron(2+), zinc(2+)
  Protein: COT1 (P32798) - Vacuolar zinc transporter COT1 - Saccharomyces cerevisiae (strain ATCC 204508 / S288c) (Baker's yeast) - 5 TMS - Mitochondrion membrane / Multi-pass membrane protein
  PMIDs: 1508175, 8896266, 9169874, 14562106, 14557538, 17287358, 18407956
  Pfam: PF01545

2.A.4.2.2  Vacuolar Zn2+, Cd2+ uptake (into vacuoles) permease (Zn2+/Cd2+:H+ antiporter). A single mutation (N44I) changes the specificity from Zn2+ to Fe2+ (Lin et al., 2008). Lin et al. (2009) have identified transmembrane residues that determine metal specificity.
  Example: Zrclp (ZnrP) of Saccharomyces cerevisiae [Yeast]
  Substrates: cadmium(2+), zinc(2+), hydron
  Protein: ZRC1 (P20107) - Vacuolar zinc transporter ZRC1 - Saccharomyces cerevisiae (strain ATCC 204508 / S288c) (Baker's yeast) - 7 TMS - Mitochondrion membrane / Multi-pass membrane protein
  PMIDs: 2693940, 9169872, 17322287, 14562106, 16847258, 17330950, 17563356
  Pfam: PF01545

2.A.4.2.3  Plasma membrane Zn2+ efflux permease. Substituing H43 with N (asn) changed the specificity from Zn2+ to Mn2+, and this difference was found in the Mn2+-specific metal ion exporter, ZnT10 (TC# 2.A.4.2.5) (Nishito et al. 2016). Expression on the cell surface is controlled by cellular zinc levels (Nishito and Kambe 2019).
  Example: ZnT1 of Rattus norvegicus [Animals]
  Substrates: zinc(2+)
  Protein: Slc30a1 (Q62720) - Proton-coupled zinc antiporter SLC30A1 - Rattus norvegicus (Rat) - 6 TMS - Cell membrane / Multi-pass membrane protein
  PMIDs: 7882967, 9560190
  Pfam: PF01545

2.A.4.2.4  Zn2+ exporter, CDF-1
  Example: CDF-1 of Caenorhabditis elegans (Q95QW4) [Animals]
  Substrates: zinc(2+)
  Protein: cdf-1 (Q95QW4) - Cation diffusion facilitator family protein 1 - Caenorhabditis elegans - 6 TMS - Cell membrane / Multi-pass membrane protein
  PMIDs: 12015965, 9851916, 15096503
  Pfam: PF01545

2.A.4.2.5  Solute carrier family 30, member 10, ZnT10. Manganese efflux transporteer of 485 aas and 6 TMSs in a 4 + 2 TMS arrangement with two long hydrophilic regions between residues 135 and 240, and residues 300 and 485 (Nishito et al. 2016). Homozygous mutations lead to the development of familial manganese Mn2+-induced parkinsonism; it is a cell surface-localized Mn2+ efflux transporter, and parkinsonism-causing mutations block its trafficking and efflux activity. Residues in the transmembrane and C-terminal domains together confer optimal Mn2+ transport capability (Zogzas et al. 2016). Residues involved in Mn2+ binding in the transmembrane domain have been identified, and they differ in position and nature from the Zn2+ binding site in Zn2+ transporting members of the CDF family (Zogzas and Mukhopadhyay 2018). Loss of ZnT10 expression caused by autosomal mutations in the ZnT10 gene leads to hypermanganesemia in multiple organs (Levy et al. 2019). The cellular transport of Mn2+ is coupled to a reciprocal movement of Ca2+. Replacing a single asparagine residue in ZnT10 (Asn-43) with threonine (ZnT10 N43T) converted the Mn2+/Ca2+ exchanger into an uncoupled channel permeable to both Ca2+ and Mn2+ (Levy et al. 2019). It is expressed in the CNS (Sreedharan et al. 2011). Hypermanganesaemia with Dystonia 1 and 2 (HMNDYT1 and 2) are inherited, autosomal recessive disorders caused by pathogenic variants in the genes encoding the manganese transporters SLC30A10 and SLC39A14, respectively. Impaired hepatic and enterocytic manganese uptake (SLC39A14) and excretion (SLC30A10) lead to deposition of manganese in the basal ganglia resulting in childhood-onset dystonia-parkinsonism. HMNDYT1 is characterized by additional features due to manganese accumulation in the liver causing cirrhosis, polycythaemia, and depleted iron stores (Fang et al. 2025).
  Example: SLC30A10 or ZnT10 of Homo sapiens [Animals]
  Substrates: manganese(2+)
  Protein: SLC30A10 (Q6XR72) - Calcium/manganese antiporter SLC30A10 - Homo sapiens (Human) - 6 TMS - Cell membrane / Multi-pass membrane protein
  PMIDs: 17974005, 16710414, 15489334, 15154973
  Pfam: PF01545

2.A.4.2.6  Zinc transporter 1 (ZnT-1 or ZnT1) (Solute carrier family 30 member 1). The loss of the sialic acid transporter SLC35A1/CST (TC# 2.A.7.12.11) and the zinc transporter, ZnT1, affected cell survival upon infection with cytolytic vesicular stomatitis virus (VSV). Both of these transporters seem to play a role in the apoptotic response induced by VSV (Moskovskich et al. 2019). ZnT1 functions by Zn2+:H+ antiport and has a C-terminal hydrophilic domain that is a dimer in solution with a V-shaped core (Cotrim et al. 2021). There are 10 ZnT proteins in humans, but only ZnT1 is a zinc exporter in the plasma membrane, and only ZnT10 is a Mn2+ exporter; a reliable in vitro assay has been developed for measuring Zn2+ uptake (Ben Yosef et al. 2023). Somatic SLC30A1 mutations altering zinc transporter ZnT1 cause aldosterone-producing adenomas and primary aldosteronism (Rege et al. 2023). Human ZnT1 is a Zn2+/Ca2+ exchanger with a known cryo-EM structure. hZnT1 has a homodimeric structure, and each subunit contains a transmembrane domain consisting of six transmembrane segments, a cytosolic domain, and an extracellular domain. The transmembrane region displays an outward-facing conformation (Sun et al. 2024). Zinc-mediated metalloimmunotherapy with dual elimination of tumor and intratumoral bacteria in oral squamous cell carcinoma has been reported (Zhou et al. 2025).
  Example: SLC30A1 of Homo sapiens [Animals]
  Substrates: zinc(2+)
  Protein: SLC30A1 (Q9Y6M5) - Proton-coupled zinc antiporter SLC30A1 - Homo sapiens (Human) - 6 TMS - Cell membrane / Multi-pass membrane protein
  PMIDs: 15489334, 18669648
  Pfam: PF01545

2.A.4.2.7  ZnT63C Zinc exporter, ZnT1, of 545 aas and 5 putative TMSs (Lye et al. 2013; Dechen et al. 2015).
  Example: ZnT63C of Drosophila melanogaster [Animal]
  Substrates: zinc(2+)
  Protein: ZnT63C (M9PEG6) - ZnT63C, isoform F - Drosophila melanogaster (Fruit fly) - 5 TMS

2.A.4.2.8  Vacuolar CDF1 transporter. Transports Zn2+, Co2+ and Cd2+ but not Mn2+, of 487 aas and 6 TMSs (Sácký et al. 2016).
  Example: CDF1 of Russula atropurpurea
  Substrates: cadmium(2+), cobalt(2+), zinc(2+)
  Protein: AMM70772 - AMM70772.1 CDF zinc transporter 1 - Russula atropurpurea - 6 TMS

2.A.4.2.9  The plasma membrane zinc efflux system, ZnT-1, of 485 aas and 6 predicted TMSs with a large histidine-rich intracellular loop between TMSs 4 and 5 and intracellular C- and N-termini (Balesaria and Hogstrand 2006).
  Example: ZnT-1 of Takifugu rubripes (Japanese pufferfish) (Fugu rubripes)
  Substrates: zinc ion
  Protein: slc30a1a (Q5D1L4) - ZnT-1 - Takifugu rubripes (Japanese pufferfish) - 6 TMS

2.A.4.3.1  Vesicular Zn2+ uptake (into endosomal/lysosomal vesicles) permease, ZnT2. There are two isoforms due to alternative splicing, 35 kDa (plasma membrane localized) and 42 kDa (endosome/secretory compartment localized) (Lopez and Kelleher, 2009).
  Example: ZnT2 of Rattus norvegicus [Animals]
  Substrates: zinc(2+)
  Protein: Slc30a2 (Q62941) - Proton-coupled zinc antiporter SLC30A2 - Rattus norvegicus (Rat) - 5 TMS - Endosome membrane / Multi-pass membrane protein
  PMIDs: 8617223
  Pfam: PF01545

2.A.4.3.2  Vesicular Zn2+ uptake (into synaptic vesicles) permease, ZnT3 (SLC30A subfamily). ZnT-3 regulates presynaptic Erk1/2 signaling and hippocampus-dependent memory (Sindreu et al., 2011). Cryo-EM structures of the zinc transporters ZnT3 and ZnT4 provide insights into their transport mechanisms (Ishida et al. 2024).
  Example: SLC30A3 of Homo sapiens [Animals]
  Substrates: zinc(2+)
  Protein: SLC30A3 (Q99726) - Probable proton-coupled zinc antiporter SLC30A3 - Homo sapiens (Human) - 6 TMS - Cytoplasmic vesicle / Multi-pass membrane protein
  OMIM: 602878
  PMIDs: 8962159, 14702039, 15815621, 15489334
  Pfam: PF01545

2.A.4.3.3  Mammary epithelia/brain Zn2+ transporter ZnT4 (the cause of inherited zinc deficiency in the lethal milk (lm) syndrome of mice, due to a nonsense mutation at codon 297 (arg) in the ZnT4 gene) (Huang and Gitschier, 1997). (see TC# 2.A.4.3.2 for more details revealed by cryoEM analyses) (Ishida et al. 2024).
  Example: ZnT4 of Mus musculus (O35149) [Animals]
  Substrates: zinc(2+)
  Protein: Slc30a4 (O35149) - Probable proton-coupled zinc antiporter SLC30A4 - Mus musculus (Mouse) - 5 TMS - Endosome membrane / Multi-pass membrane protein
  PMIDs: 9354792
  Pfam: PF01545

2.A.4.3.4  Plant root and leaf vacuolar Zn2+ transporter, ZAT-1 or MTP1 (metal tolerance protein 1) (Desbrosses-Fonrouge et al., 2005). Loss of the cytoplasmic histidine-rich loop, where 4 Zn2+ (or Ni2+ or Co2+) bind, stimulates transport activity (Kawachi et al., 2008), presumably providing a feedback sensor of cytoplasmic Zn2+ (Tanaka et al. 2013). The barley orthologue has broader metal specificity (Podar et al., 2012). Critical residues for function, ion selectivity and structure have been identified (Kawachi et al., 2012). In Citrus sinensis, expression is induced by Cd2+ (Fu et al. 2017).
  Example: MTP1 of Arabidopsis thaliana (Q9ZT63) [Plants]
  Substrates: zinc(2+)
  Protein: MTP1 (Q9ZT63) - Metal tolerance protein 1 - Arabidopsis thaliana (Mouse-ear cress) - 6 TMS - Vacuole membrane / Multi-pass membrane protein
  PMIDs: 10069843, 10617197, 11882948, 11500563, 15215502, 15653794, 15946891
  Pfam: PF01545

2.A.4.3.5  Homodimeric solute carrier family 30 (zinc transporter), member 8, ZnT8 or ZnT-8. An inherited R325W mutant gives aberant zinc transport in pancreatic beta cells (Weijers 2010). It is chiefly expressed in pancreatic islet cells, where it mediates zinc (Zn2+) uptake into secretory granules. It plays a role in glucose tolerance (Mitchell et al. 2016). ZnT8 is one of four human vesicular zinc transporters. It supplies millimolar zinc concentrations to insulin granules in pancreatic beta-cells, affecting insulin processing, crystallisation, and secretion. ZnT8 has a transmembrane and a C-terminal cytosolic domain; the latter has important functions and purportedly mediates protein-protein interactions, senses cytosolic zinc, and channels zinc to the transport site in the transmembrane domain (Parsons et al. 2018). The variant, W325R, in the C-terminal domain (CTD) increases the risk to develop type 2 diabetes and affects autoantibody specificity in type 1 diabetes. The CTDs of the WT and mutant proteins form tetramers which are stabilized by zinc binding and exhibit negligible differences in their secondary structural content and zinc-binding affinities in solution (Ullah et al. 2020). Xue et al. 2020 described cryo-EM structures in both outward- and inward-facing conformations. HsZnT8 forms a dimeric structure with four Zn2+ binding sites within each subunit with a highly conserved primary site in the TMD housing the Zn2+ substrate. An interfacial site between the TMD and the CTD modulates the Zn2+ transport activity. Two adjacent sites buried in the cytosolic domain are chelated by conserved residues from CTD and the His-Cys-His (HCH) motif from the N-terminal segment of the neighboring subunit. A comparison of the outward- and inward-facing structures reveals that the TMD of each subunit undergoes a large structural rearrangement, allowing for alternating access to the primary Zn2+ site during the transport cycle (Xue et al. 2020). The C-terminal domain of the human zinc transporter hZnT8 Is structurally indistinguishable from its disease risk variant (R325W) (Ullah et al. 2020). The dynamics of ZnT8 have been studied (Sala et al. 2021), revealing that packing of the TMSs affects channel accessibility from the cytosol. The dimer interface that keeps the two TM channels in contact became looser in both variants upon zinc binding to the transport site, suggesting that this may be an important step toward the switch from the inward- to the outward-facing states of the protein (Sala et al. 2021). The C-terminal cysteines, which are part of the cytosolic domain, are involved in a metal chelation and/or acquisition mechanism, and provides the first example of metal-thiolate coordination chemistry in zinc transporters (Catapano et al. 2021). Human ZnT8 (SLC30A8) is a diabetes risk factor and a zinc transporter (Daniels et al. 2020). ZnT8 loss of function mutations increase resistance of human embryonic stem cell-derived beta cells to apoptosis unswe low zinc conditions (Sui et al. 2023). Protons may disrupt Zn2+ coordination at the transmembrane Zn2+-binding site in the lumen-facing state, thus facilitating Zn2+ release from ZnT8 into the lumen (based on the cryoEM structure of the Xenopus tropecalis ZnT8 (Zhang et al. 2023). Slc30A8 (ZnT8) may be a therabutic target for asthma (Guntupalli et al. 2024).
  Example: SLC30A8 of Homo sapiens [., Animals]
  Substrates: zinc(2+)
  Protein: SLC30A8 (Q8IWU4) - Proton-coupled zinc antiporter SLC30A8 - Homo sapiens (Human) - 7 TMS - Cell membrane / Multi-pass membrane protein
  Structures: 6XPD, 6XPE, 6XPF
  PMIDs: 15331542, 14702039, 17974005, 16421571, 15489334, 16158222, 16984975, 17118530, 17971500, 17293876
  Pfam: PF01545

2.A.4.3.6  solute carrier family 30 (zinc transporter), member 2AnimalsSLC30A2 of Homo sapiens
  Substrates: zinc(2+)
  Protein: SLC30A2 (Q9BRI3) - Proton-coupled zinc antiporter SLC30A2 - Homo sapiens (Human) - 5 TMS - Lysosome membrane
  PMIDs: 15498874, 16710414, 15489334, 17897319
  Pfam: PF01545

2.A.4.3.7  Zinc transporter 4 (ZnT-4) (Solute carrier family 30 member 4)AnimalsSLC30A4 of Homo sapiens
  Substrates: zinc(2+)
  Protein: SLC30A4 (O14863) - Probable proton-coupled zinc antiporter SLC30A4 - Homo sapiens (Human) - 5 TMS - Endosome membrane / Multi-pass membrane protein
  PMIDs: 9354792, 14702039, 15489334
  Pfam: PF01545

2.A.4.3.8  Metal tolerance protein 4, MTP4, of 386 aas. Exports Zn2+ and Cd2+ (Migocka et al. 2015). MTP1 transports the same two ions but is less restrictive with respect to the tissues in which the protein is synthesized.
  Example: MTP4 of Cucumis sativus (Cucumber)
  Substrates: cadmium(2+), zinc(2+)
  Protein: I1ZI47 - Metal transport protein 4 - Cucumis sativus (Cucumber) - 6 TMS

2.A.4.3.9  Co2+ resistance protein, DmeF, of 382 aas and 6 TMSs. Co2+ export appears to be its dominant physiological function, but it may also export other heavy metal ions such as Zn2+ and Cd2+ (Munkelt et al. 2004).
  Example: DmeF of Cupriavidus metallidurans (Ralstonia metallidurans)
  Substrates: cadmium(2+), cobalt(2+), zinc(2+)
  Protein: Q1LRZ2 - Co/Zn/Cd efflux system component - Cupriavidus metallidurans (strain ATCC 43123 / DSM 2839 / NBRC 102507 / CH34) - 6 TMS

2.A.4.3.10  CDF transporter, MTP1 of 640 aas and 6 TMSs. It transports zinc (Zn2+) and cobalt (Co2+) (Ibuot et al. 2020).
  Example: MTP1 of Chlamydomonas reinhardtii
  Substrates: cobalt(2+), zinc(2+)
  Protein: CHLRE_03g145087v5 (A8J339) - CDF transporter, membrane protein - Chlamydomonas reinhardtii - 6 TMS

2.A.4.3.11  Zn2+ Transporter, LbrM31, of 443 aas and 6 or 7 TMSs.
  Example: LbrM31 of Leishmania braziliensis (A4HJM3) [Euglenoza]
  Protein: A4HJM3 - Zinc transporter-like protein - Leishmania braziliensis - 6 TMS
  PMIDs: 17572675
  Pfam: PF01545

2.A.4.3.12  Zinc transporter, Ttm-1, of 410 aas and 6 TMSs in a 2 + 2 + 2 TMS arrangement. It promotes excretion of zinc from intestinal cells into the intestinal lumen in response to increased dietary zinc (Roh et al. 2013). It is also involved in cadmium resistance, possibly by promoting its transport from cells (Huffman et al. 2004). It is also involved in resistance to B. thuringiensis pore-forming toxin Cry5B downstream of the sek-1 and pmk-1 MAPK kinase pathway.
  Example: Ttm-1 of Caenorhabditis elegans
  Substrates: cadmium(2+), zinc(2+)
  Protein: ttm-1 (O45923) - Zinc transporter ttm-1 - Caenorhabditis elegans - 6 TMS - Apical cell membrane / Multi-pass membrane protein

2.A.4.3.13  Zn2+, Fe2+ and Co2+ exporter, AitP, of 321 aas and 6 TMSs. The N2-fixing bacteria, Sinorhizobium meliloti, is a suitable model to determine the roles of Co2+-transporting Co-eCDF in Fe2+ homeostasis because it has a putative member of this subfamily, AitP, and two specific Fe2+-export systems. An insertional mutant of AitP showed Co2+ sensitivity and accumulation, Fe accumulation and hydrogen peroxide sensitivity, but not Fe2+ sensitivity, despite AitP being a bona fide low affinity Fe2+ exporter as demonstrated by the kinetic analyses of Fe2+ uptake into everted membrane vesicles (Mihelj et al. 2023).
  Substrates: cobalt(2+), iron(2+), zinc(2+)
  Protein: Q92P03 - Cation transporter - Rhizobium meliloti (strain 1021) (Ensifer meliloti) - 6 TMS - Membrane / Multi-pass membrane protein